Subunit: RARS1
Organism: Homo sapiens

Complexes listed under this subunit:
RARS1 x2 [PDB; PDB:4q2x, PDB:4q2t, PDB:4q2y]